Type: protein family
Organism: Homo sapiens

Targets:
1. [this protein family] up-regulates the activity of A1/b1 integrin (complex) by binding. PMID 29544897
2. [this protein family] up-regulates the activity of A10/b1 integrin (complex) by binding. PMID 29544897
3. [this protein family] up-regulates the activity of A11/b1 integrin (complex) by binding. PMID 29544897
4. [this protein family] up-regulates the activity of A2/b1 integrin (complex) by binding. PMID 29544897
5. [this protein family] up-regulates the activity of A3/b1 integrin (complex) by binding. PMID 29544897
6. [this protein family] up-regulates the activity of A4/b1 integrin (complex) by binding. PMID 29544897
7. [this protein family] up-regulates the activity of A4/b7 integrin (complex) by binding. PMID 29544897
8. [this protein family] up-regulates the activity of A5/b1 integrin (complex) by binding. PMID 29544897
9. [this protein family] up-regulates the activity of A6/b1 integrin (complex) by binding. PMID 29544897
10. [this protein family] up-regulates the activity of A6/b4 integrin (complex) by binding. PMID 29544897
11. [this protein family] up-regulates the activity of A8/b1 integrin (complex) by binding. PMID 29544897
12. [this protein family] up-regulates the activity of A9/b1 integrin (complex) by binding. PMID 29544897
13. [this protein family] up-regulates the activity of AD/b2 integrin (complex) by binding. PMID 29544897
14. [this protein family] up-regulates the activity of AE/b7 integrin (complex) by binding. PMID 29544897
15. [this protein family] up-regulates the activity of AL/b2 integrin (complex) by binding. PMID 29544897
16. [this protein family] up-regulates the activity of AM/b2 integrin (complex) by binding. PMID 29544897
17. [this protein family] up-regulates the activity of AX/b2 integrin (complex) by binding. PMID 29544897
18. [this protein family] up-regulates the activity of Av/b2 integrin (complex) by binding. PMID 29544897
19. [this protein family] up-regulates the activity of Av/b3 integrin (complex) by binding. PMID 29544897
20. [this protein family] up-regulates the activity of Av/b5 integrin (complex) by binding. PMID 29544897
21. [this protein family] up-regulates the activity of Av/b6 integrin (complex) by binding. PMID 29544897
22. [this protein family] up-regulates the activity of Av/b8 integrin (complex) by binding. PMID 29544897
23. [this protein family] up-regulates the activity of FBLIM1 by binding. PMID 24165133
24. [this protein family] up-regulates the activity of ITGB1 by binding. PMID 29544897
25. [this protein family] up-regulates the activity of ITGB2 by binding. PMID 29544897
26. [this protein family] up-regulates the activity of ITGB3 by binding. PMID 29544897
27. [this protein family] up-regulates the activity of ITGB4 by binding. PMID 29544897
28. [this protein family] up-regulates the activity of ITGB5 by binding. PMID 29544897
29. [this protein family] up-regulates the activity of ITGB6 by binding. PMID 29544897
30. [this protein family] up-regulates the activity of ITGB7 by binding. PMID 29544897
31. [this protein family] up-regulates the activity of ITGB8 by binding. PMID 29544897

Regulator: Kindlin
Identifier: SIGNOR-PF48
Members: FERMT3, FERMT2, FERMT1